Organism: Carthamus tinctorius (Safflower)

Member: Stearoyl-[acyl-carrier-protein] 9-desaturase, chloroplastic, UniProt P22243, EC 1.14.19.2
  octadecanoyl-[ACP] + 2 reduced [2Fe-2S]-[ferredoxin] + O2 + 2 H(+) = (9Z)-octadecenoyl-[ACP] + 2 oxidized [2Fe-2S]-[ferredoxin] + 2 H2O [RHEA:11776]
  Cofactors: Fe(2+)
  Location: Plastid, chloroplast. Plastid

Pathway: fatty acid metabolism (lipid metabolism) in Carthamus tinctorius (Safflower).
